Glycan: Eicosasaccharide
KEGG glycan G07296
Also called: (Gal)12 (Glc)1 (GlcNAc)7 (Cer)1

[Properties]
  Mass: 3530.2 (Cer)
  Composition: (Gal)12 (Glc)1 (GlcNAc)7 (Cer)1

[Cross-references]
  CCSD
  GlyTouCan: G12460AY
  JCGGDB: JCGG-STR026689
